Relations of Homo sapiens MFSD3 in Comparative Toxicogenomics Database, through Pathway Commons
Gene-to-gene relations here were derived automatically, often by joining two papers through a shared chemical. They need not mean that one gene acts on the other.

MFSD3 has its expression controlled by NOG [PMID 27188386].
MFSD3 is affected by Copper [PMID 20971185, 24690739]; N(alpha)-methyl-L-tryptophan [PMID 31054353]; acrylamide [PMID 32763439]; aflatoxin B1 [PMID 20106945, 27153756]; aristolochic acid A [PMID 33212167]; benzo[a]pyrene [PMID 20106945, 32234424]; cisplatin [PMID 27392435]; cobalt dichloride [PMID 19320972]; cyclosporin A [PMID 20106945, 25562108, 27989131]; disulfiram [PMID 24690739]; dorsomorphin [PMID 27188386]; ethyl methanesulfonate [PMID 23649840]; formaldehyde [PMID 23649840]; iron dichloride [PMID 35984750]; isobutanol [PMID 29432896]; methyl methanesulfonate [PMID 23649840]; methylarsonous acid [PMID 23487506]; sunitinib [PMID 31533062]; temozolomide [PMID 31758290]; valproic acid [PMID 23179753, 25979313, 26272509, 27188386, 28001369, 29154799].